Pathway figure: Chronic production of inflammatory mediators by microglial cells, particularly the generation of ROS and NO by activated microglia, mediates the majority of DA-neuronal degeneration and cell death
Paper: Oxidative Stress and Microglial Cells in Parkinson's Disease. Lynda J. Peterson, et al. Mediators Inflamm. 2012;2012:401264. PMC3321615, Figure 2
Possible Mus musculus genes, matched automatically to the figure's text: da, Il16, Cd200

Caption: Chronic production of inflammatory mediators by microglial cells, particularly the generation of ROS and NO by activated microglia, mediates the majority of DA-neuronal degeneration and cell death. As resident brain macrophages, microglia continually survey the surrounding tissue where they remain in an inactive, quiescent state under tight regulation such as by the interaction of cell-surface molecules CD200 (expressed on neurons) and CD200R receptor on the microglia. Microglia become activated when they encounter extracellular triggers such as those from the pathogens, structurally or genetically altered proteins, toxins, and dead or dying neuronal cells. Activated microglia generate a strong proinflammatory response including the production of inflammatory cytokines (e.g., TNFα, IL-6, IL-1β) and an oxidative stress response. Most notably, the activity of the oxidative-stress enzyme, NADPH oxidase, appears to play a central role in the pathology of DA-neuron death and the progression of PD. This oxidative stress response occurs in microglia through the activation of the ERK signaling pathway by proinflammatory stimuli, leading to the phosphorylation and translocation of the p47phox and p67phox cytosolic subunits, the activation of membrane-bound PHOX, and the production of ROS. Therapeutic anti-inflammatories which prevent DA neurodegeneration in PD models, including anti-inflammatory cytokines, morphinan compounds, NADPH oxidase inhibitors, NF-κB inhibitors, and β2-AR agonists, all function to inhibit the activation of the PHOX complex and ROS production in microglial cells.
